Reaction catalysed:
- (1S,5R)-carveol + NADP(+) = (R)-carvone + NADPH + H(+)
Rhea reactions: (1S,5R)-carveol + NADP(+) = (R)-carvone + NADPH + H(+) (RHEA:13629)

Swiss-Prot proteins (2 in 2 organisms):
- Geobacillus stearothermophilus (Bacillus stearothermophilus): O85057
- Mentha piperita (Peppermint) (Mentha aquatica x Mentha spicata): Q5C9I9

This is EC 1.1.1.243, carveol dehydrogenase.
Class: Oxidoreductases (EC 1.-.-.-) > Acting on the CH-OH group of donors (EC 1.1.-.-) > With NAD(+) or NADP(+) as acceptor (EC 1.1.1.-)
